MNXR148933: reaction in the MetaNetX namespace

Reaction: S-adenosyl-L-homocysteine (MNXM1102167) + H(+) (MNXM1) + [Myeline basic protein] N(omega)-methyl-L-arginine (MNXM727830) = S-adenosyl-L-methionine (MNXM1363767) + [Myeline basic protein] L-arginine (MNXM741515)
Mass and charge balanced.
Compounds:
- S-adenosyl-L-homocysteine (MNXM1102167; chebi:57856), C14H20N6O5S, charge 0, SMILES NC1=NC=NC2=C1N=CN2[C@@H]1O[C@H](CSCC[C@H]([NH3+])C(=O)[O-])[C@@H](O)[C@H]1O
- H(+) (MNXM1; mnx:PROTON), H, charge 1, SMILES [H+]
- [Myeline basic protein] N(omega)-methyl-L-arginine (MNXM727830; keggC:C05321), C8H15N5O2*2, charge 0, SMILES [*]NC(=O)[C@H](CCCNC(=N)NC)NC([*])=O
- S-adenosyl-L-methionine (MNXM1363767; chebi:59789), C15H23N6O5S, charge 1, SMILES C[S+](CC[C@H]([NH3+])C(=O)[O-])C[C@H]1O[C@@H](N2C=NC3=C2N=CN=C3N)[C@H](O)[C@@H]1O
- [Myeline basic protein] L-arginine (MNXM741515; keggC:C05207), C7H13N5O2*2, charge 0, SMILES [*]NC(=O)[C@H](CCCNC(=N)N)NC([*])=O

The same reaction in each source database:
- KEGG R04719: S-Adenosyl-L-methionine + [Myeline basic protein] L-arginine <=> S-Adenosyl-L-homocysteine + [Myeline basic protein] N(omega)-methyl-L-arginine
